Pathway: 5-methoxycarbonylmethyl-2-thiouridine-tRNA biosynthesis
Organism: Oryza sativa subsp. indica (Rice)

Class: tRNA modification

Member: Cytoplasmic tRNA 2-thiolation protein 2, gene CTU2, UniProt A2ZM73
  Location: Cytoplasm
  Function: Plays a central role in 2-thiolation of mcm(5)S(2)U at tRNA wobble positions of tRNA(Lys), tRNA(Glu) and tRNA(Gln). May act by forming a heterodimer with NCS6/CTU1 that ligates sulfur from thiocarboxylated URM1 onto the uridine of tRNAs at wobble position.
  Evidence for the pathway: by sequence model
Member: Ubiquitin-related modifier 1 homolog, gene URM1, UniProt Q7GBC8
  Location: Cytoplasm
  Function: Acts as a sulfur carrier required for 2-thiolation of mcm(5)S(2)U at tRNA wobble positions of cytosolic tRNA(Lys), tRNA(Glu) and tRNA(Gln). Serves as sulfur donor in tRNA 2-thiolation reaction by being thiocarboxylated (-COSH) at its C-terminus by MOCS3. The sulfur is then transferred to tRNA to form 2-thiolation of mcm(5)S(2)U. Also acts as a ubiquitin-like protein (UBL) that is covalently conjugated via an isopeptide bond to lysine residues of target proteins. The thiocarboxylated form serves as substrate for conjugation and oxidative stress specifically induces the formation of UBL-protein conjugates.
  Evidence for the pathway: by sequence model
